# EF-hand calcium-binding domain-containing protein 7
KEGG ortholog K23852
Symbol: EFCAB7

Pathways
- Hedgehog signaling pathway (map04340)

Functional classification
- KEGG Orthology (KO) > Brite Hierarchies > Protein families: signaling and cellular processes > Cilium and associated proteins
- Cilium and associated proteins > Primary cilia and associated proteins > EVC complex

Genes in model organisms
- Homo sapiens (human): EFCAB7
- Mus musculus (house mouse): Efcab7
- Rattus norvegicus (rat): Efcab7
- Danio rerio (zebrafish): efcab7

References
- Pusapati GV et al. EFCAB7 and IQCE regulate hedgehog signaling by tethering the EVC-EVC2 complex to the base of primary cilia. Dev Cell 28:483-96 (2014) doi:10.1016/j.devcel.2014.01.021
